Regulated entity: NRXN2
Type: protein
Organism: Homo sapiens
Identifier: P58401
Protein name: Neurexin-2-beta

Curated causal relations that act on it:
1. DGC (complex: DTNB, DMD, LAMA2, NOS1, CAV3, SGCG, SNTA1, SNTB2, SNTB1, DAG1, SGCB, SGCA, SGCD, SNTG1, SNTG2, DTNA) up-regulates the activity of NRXN2 by binding.
  Evidence (PMID 11470830; Homo sapiens, brain): In brain, dystroglycan and dystrophin are expressed on neurons and astrocytes, and some muscular dystrophies cause cognitive dysfunction. Our data indicate that dystroglycan is a physiological ligand for neurexins and that neurexins' tightly regulated interaction could mediate cell adhesion between brain cells. these results suggest that α- and β-neurexins represent ligands for dystroglycan via interactions of their LNS domains, analogous to interaction of the LNS-domain in laminin, agrin, and perlecan with dystroglycan.
2. NLGN1 (Neuroligin-1) up-regulates the activity of NRXN2 by binding.
  Evidence (PMID 18923512; Homo sapiens, neuron; brain): Pre- and postsynaptic plasma membranes are always precisely aligned, and are separated by a synaptic cleft of ~20 nm. The cleft contains an undefined proteinaceous material in the middle, and is presumably bridged by synaptic cell-adhesion molecules such as Nrxns and Nlgns that align the pre- and postsynaptic elements and mediate trans-synaptic signaling. Nlgns bind to both alpha- and beta-Nrxns with nanomolar affinities; binding involves the sixth LNS-domain of alpha-Nrxns which corresponds to the only LNS-domain of beta-Nrxns52. The binding affinities differ characteristically between various pairs of Nlgns and Nrxns, and are controlled by alternative splicing of both Nrxns and Nlgns (Figure 1c)
3. NLGN2 (Neuroligin-2) up-regulates the activity of NRXN2 by binding.
  Evidence (PMID 18923512; Homo sapiens, neuron; brain): Pre- and postsynaptic plasma membranes are always precisely aligned, and are separated by a synaptic cleft of ~20 nm. The cleft contains an undefined proteinaceous material in the middle, and is presumably bridged by synaptic cell-adhesion molecules such as Nrxns and Nlgns that align the pre- and postsynaptic elements and mediate trans-synaptic signaling. Nlgns bind to both alpha- and beta-Nrxns with nanomolar affinities; binding involves the sixth LNS-domain of alpha-Nrxns which corresponds to the only LNS-domain of beta-Nrxns52. The binding affinities differ characteristically between various pairs of Nlgns and Nrxns, and are controlled by alternative splicing of both Nrxns and Nlgns (Figure 1c)
4. NLGN3 (Neuroligin-3) up-regulates the activity of NRXN2 by binding.
  Evidence (PMID 18923512; Homo sapiens, neuron; brain): Pre- and postsynaptic plasma membranes are always precisely aligned, and are separated by a synaptic cleft of ~20 nm. The cleft contains an undefined proteinaceous material in the middle, and is presumably bridged by synaptic cell-adhesion molecules such as Nrxns and Nlgns that align the pre- and postsynaptic elements and mediate trans-synaptic signaling. Nlgns bind to both alpha- and beta-Nrxns with nanomolar affinities; binding involves the sixth LNS-domain of alpha-Nrxns which corresponds to the only LNS-domain of beta-Nrxns52. The binding affinities differ characteristically between various pairs of Nlgns and Nrxns, and are controlled by alternative splicing of both Nrxns and Nlgns (Figure 1c)
5. NLGN4X (Neuroligin-4, X-linked) up-regulates the activity of NRXN2 by binding.
  Evidence (PMID 18923512; Homo sapiens, neuron; brain): Pre- and postsynaptic plasma membranes are always precisely aligned, and are separated by a synaptic cleft of ~20 nm. The cleft contains an undefined proteinaceous material in the middle, and is presumably bridged by synaptic cell-adhesion molecules such as Nrxns and Nlgns that align the pre- and postsynaptic elements and mediate trans-synaptic signaling. Nlgns bind to both alpha- and beta-Nrxns with nanomolar affinities; binding involves the sixth LNS-domain of alpha-Nrxns which corresponds to the only LNS-domain of beta-Nrxns52. The binding affinities differ characteristically between various pairs of Nlgns and Nrxns, and are controlled by alternative splicing of both Nrxns and Nlgns (Figure 1c)
6. NLGN4Y (Neuroligin-4, Y-linked) up-regulates the activity of NRXN2 by binding.
  Evidence (PMID 18923512; Homo sapiens, neuron; brain): Pre- and postsynaptic plasma membranes are always precisely aligned, and are separated by a synaptic cleft of ~20 nm. The cleft contains an undefined proteinaceous material in the middle, and is presumably bridged by synaptic cell-adhesion molecules such as Nrxns and Nlgns that align the pre- and postsynaptic elements and mediate trans-synaptic signaling. Nlgns bind to both alpha- and beta-Nrxns with nanomolar affinities; binding involves the sixth LNS-domain of alpha-Nrxns which corresponds to the only LNS-domain of beta-Nrxns52. The binding affinities differ characteristically between various pairs of Nlgns and Nrxns, and are controlled by alternative splicing of both Nrxns and Nlgns (Figure 1c)